Category: Adenylate kinase
Organism: Homo sapiens
Source: UniProt family, family

Members (9):
- AK1, AK2, AK3, AK4, AK5, AK6, AK8, AK9, CMPK1